# LRRK2-IN-1
Type: synthetic organic

Targets:
leucine rich repeat kinase 2 [LRRK2] (inhibitor, inhibition, selective; pIC50 7.9; human; PMID 21378983)
leucine rich repeat kinase 2 [LRRK2] (inhibitor, inhibition, selective; pKi 8.2; human; PMID 23721803)